Signal transduction pathway related to the immune-regulation of botanical polysaccharides in macrophage activation
Advances in Research on Immunoregulation of Macrophages by Plant Polysaccharides. Miao Yin, et al. Front Immunol. 2019;10:145. PMC6370632, Figure 1

Signal transduction pathway related to the immune-regulation of botanical polysaccharides in macrophage activation. Botanical polysaccharides can activate macrophages via different kinks of receptors, such as Toll-like receptor 4 (TLR4), Toll-like receptor 2 (TLR2), complement receptor 3 (CR3), mannose receptor (MR), scavenger receptor (SR), and Dectin-1. These receptors can work separately, and some different receptor types can cooperate with each other forming clusters of signaling complexes. (e.g., TLR4-CD14, TLR2-CD14, etc.) TLR4 and TLR2 ligation leads to the activation of IL-1R associated kinase (IRAK) via an adaptor myeloid differentiation protein 88 (MyD88), with subsequent activation of TNF receptor-associated factor 6 (TRAF-6), MAP kinases (e.g., p38 and JNK) and NF-κB. It can also activating phosphoinositide-3-kinase (PI3K)-Akt pathway via reactive oxygen species (ROS), then leading to activation of the mitogen-activated protein kinase (MAPK). SR- and CR3-activated signaling pathways lead to phospholipase C (PLC) activating, whose products activate protein kinase C (PKC) and PI3K, leading to activation of the MAPK, extracellular signal regulated kinase (ERK). Activated PKC can made IKK to be phosphorylated, IKK complex phosphorylates I-κB which leading the I-κB uniquitylated and degradated. In the end, nuclear factor-κB (NF-κB) liberated. Ultimately, these activating factors enter the nucleus cause induction of gene transcription. Activation of these transcription pathways induce expression of pro-inflammatory cytokines (TNF-α, IL-6, etc.) and inducible nitric oxide synthase (iNOS).

Candidate Homo sapiens genes, from OCR of the figure and alias matching: CD14, TLR2, MYD88, TRAF6, JUN, FOS
